GFRA1: pathway-derived functional interactions
Reactome functional interaction network. Organism: Homo sapiens.

GFRA1 acts on [activation, same complex, same reaction, shared input] PIK3CA, PIK3R1.
GFRA1 acts on [activation, same complex, shared input] NCK1, RASA1.
GFRA1 acts on [activation] BCAR1, CDH1, CREB1, CRK, CTNNA1, CTNNB1, CTNND1, MAPK8, PTK2, PXN, RAP1A.
GFRA1 acts on [catalysis] KRAS, NRAS.
GFRA1 is acted on by [activation, same complex, shared input] SRC.
GFRA1 is acted on by [activation] PRKACA.
GFRA1 is acted on by [expression control] EP300.
GFRA1 is functionally linked, without direction, to [activation, catalysis, inhibition] HRAS.
GFRA1 is functionally linked, without direction, to [same complex, same reaction, shared input] DOK1, GDNF, IRS2, RET.
GFRA1 is functionally linked, without direction, to [same complex, shared input] ARTN, DOK2, DOK4, DOK5, DOK6, ELE1-RET, FRS2, GAB1, GAB2, GRB10, GRB2, GRB7, IRS1, MAPK7, NCAM1, NRTN, PDLIM7, PIK3CB, PIK3CD, PLCG1, PRKCA, PSPN, PTPN11, RAP1GAP, SHANK3, SHC1, SHC3, SOS1.
GFRA1 is functionally linked, without direction, to [same reaction] RHOA.